Mechanisms involved in controlling RNA virus-induced intestinal inflammation
Mechanisms involved in controlling RNA virus-induced intestinal inflammation. Evan Zhang, et al. Cell Mol Life Sci. 2022;79(6):313. PMC9125963, F3

The RNA helicase RNA sensor DHX15 sense enteric RNA viruses to trigger type III IFN signaling pathway. Infection by enteric RNA viruses, including rotavirus, reovirus and norovirus, releases dsRNA in the cytoplasm. The RNA helicase RNA sensor DHX15 in the cytoplasm recognizes the RNA molecules and trigger the activation of downstream cascades through their adaptors leading to the induction of type III IFN in IECs of the intestinal tract

Possible Homo sapiens genes, matched automatically to the figure's text: DHX15, NLRP6, MAVS, TBK1, IRF3, IRF7
